Reaction: PMF (MNXM01) [side 1] + D-alanine (MNXM1105731) [side 1] = PMF (MNXM01) [side 2] + D-alanine (MNXM1105731) [side 2]
Mass and charge balanced. Transport between compartments.
Compounds:
- PMF (MNXM01; mnx:PMF), H, charge 1, SMILES [H+]
- D-alanine (MNXM1105731; chebi:57416), C3H7NO2, charge 0, SMILES C[C@@H]([NH3+])C(=O)[O-]

The same reaction in each source database:
- BiGG: D-Alanine [cytosol] + H+ [cytosol] = D-Alanine [periplasm] + H+ [periplasm]
- BiGG: D-Alanine [cytosol] + H+ [cytosol] = D-Alanine [extracellular] + H+ [extracellular]
- BiGG: D-Alanine [cytosol] + H+ [cytosol] = D-Alanine [lysosome] + H+ [lysosome]
- MetaCyc: H+ [outside] + D-alanine [outside] <=> H+ [inside] + D-alanine [inside]
- Rhea: D-alanine(in) + H(+)(in) = D-alanine(out) + H(+)(out)
- ModelSEED: H+ [outside] + D-Alanine [outside] = H+ [inside] + D-Alanine [inside]
- VMH: h [extracellular] + D-alanine [extracellular] => h [cytosol] + D-alanine [cytosol]
- VMH: h [lysosome] + D-alanine [lysosome] => h [cytosol] + D-alanine [cytosol]
- VMH: h [periplasm] + D-alanine [periplasm] => h [cytosol] + D-alanine [cytosol]

Names: D-alanine transport in via proton symport (periplasm); D-alanine transport via proton symport; D-alanine transport via proton symport (lysosome); D-alanine:proton symport; D-Alaninetransportviaprotonsymport; D-alanine transport in via proton symport; DALAt2r; TRANS-RXN-62A.cp
EC numbers: 2.A.3.1.-
Source identifiers: BiGG DALAt2pp, BiGG DALAt2r, BiGG DALAt2rL, MetaCyc TRANS-RXN-62A, Rhea 28903, ModelSEED rxn05494, ModelSEED rxn08301, VMH DALAt2r, VMH DALAt2rL, VMH DALAt2rpp
MetaNetX MNXR97135
